MNXR144034: RXN-5762.c

Reaction: S-adenosyl-L-homocysteine + N-dimethylethanolamine = N-methylethanolamine + S-adenosyl-L-methionine
Mass and charge balanced.
Compounds:
- S-adenosyl-L-homocysteine (MNXM1102167; chebi:57856), C14H20N6O5S, charge 0, SMILES NC1=NC=NC2=C1N=CN2[C@@H]1O[C@H](CSCC[C@H]([NH3+])C(=O)[O-])[C@@H](O)[C@H]1O
- N-dimethylethanolamine (MNXM724992; chebi:176856), C4H12NO, charge 1, SMILES C[NH+](C)CCO
- N-methylethanolamine (MNXM12403; chebi:21763), C3H9NO, charge 0, SMILES CNCCO
- S-adenosyl-L-methionine (MNXM1363767; chebi:59789), C15H23N6O5S, charge 1, SMILES C[S+](CC[C@H]([NH3+])C(=O)[O-])C[C@H]1O[C@@H](N2C=NC3=C2N=CN=C3N)[C@H](O)[C@@H]1O
EC numbers: 2.1.1; 2.1.1.-

The same reaction in each source database:
- MetaCyc RXN-5762: S-adenosyl-L-methionine + N-monomethylethanolamine => H+ + N-dimethylethanolamine + S-adenosyl-L-homocysteine
- ModelSEED rxn24112 (RXN-5762.c): S-Adenosyl-L-methionine + N-monomethylethanolamine = S-Adenosyl-homocysteine + H+ + N-dimethylethanolamine
- ModelSEED rxn32884 (RXN-5762; rxn1184_p): S-Adenosyl-L-methionine + N-monomethylethanolamine = S-Adenosyl-homocysteine + H+ + N-dimethylethanolamine
- ModelSEED rxn32885 (RXN-5762; rxn1184_v): S-Adenosyl-L-methionine + N-monomethylethanolamine = S-Adenosyl-homocysteine + H+ + N-dimethylethanolamine
- ModelSEED rxn32886 (RXN-5762; rxn1184_x): S-Adenosyl-L-methionine + N-monomethylethanolamine = S-Adenosyl-homocysteine + H+ + N-dimethylethanolamine
